Ortholog: cytochrome P450 family 78 subfamily A
KEGG ortholog K20619
Symbol: CYP78A

Functional classification
  KEGG Orthology (KO) > Brite Hierarchies > Protein families: metabolism > Cytochrome P450
  Cytochrome P450 > Cytochrome P450, plant type > CYP78 family

Genes in model organisms
  Arabidopsis thaliana (thale cress): CYP78A8, CYP78A5, CYP78A10, CYP78A6, CYP78A9, CYP78A7
  Oryza sativa japonica (Japanese rice): 4333118, 4333404, 4343840, 4346234, 4347650, CYP78A11, 9270528

References
  Imaishi H et al. CYP78A1 preferentially expressed in developing inflorescences of Zea mays encoded a cytochrome P450-dependent lauric acid 12-monooxygenase. Biosci Biotechnol Biochem 64:1696-701 (2000) PMID:10993158 [CYP78A1]
  Fang W et al. Maternal control of seed size by EOD3/CYP78A6 in Arabidopsis thaliana. Plant J 70:929-39 (2012) PMID:22251317 [CYP78A6]
  Ito T and Meyerowitz EM. Overexpression of a gene encoding a cytochrome P450, CYP78A9, induces large and seedless fruit in arabidopsis. Plant Cell 12:1541-50 (2000) PMID:11006330 [CYP78A9]
